Enzyme: poly[(R)-3-hydroxyalkanoate] polymerase
EC 2.3.1.304
Class: Transferases > Acyltransferases > Transferring groups other than aminoacyl groups
Systematic name: poly(R)-3-hydroxyalkanoate (3R)-3-hydroxyacyltransferase
Also called: PHA synthase; phaC (gene name); PhaE

[Reaction]
  (3R)-3-hydroxyacyl-CoA + poly[(R)-3-hydroxyalkanoate]n = CoA + poly[(R)-3-hydroxyalkanoate]n+1

[Reactions in KEGG]
  n (R)-3-Hydroxybutanoyl-CoA <=> Poly-beta-hydroxybutyrate + n CoA (R04254)
  (3R)-3-Hydroxyacyl-CoA + Poly[(R)-3-hydroxyalkanoate]n(n) <=> CoA + Poly[(R)-3-hydroxyalkanoate]n(n+1) (R12791)

[Substrates]
  (3R)-3-hydroxyacyl-CoA; poly[(R)-3-hydroxyalkanoate]n

[Products]
  CoA; poly[(R)-3-hydroxyalkanoate]n+1

[Pathways]
  Butanoate metabolism (map00650)
  Metabolic pathways (map01100)

[Comment]
  This is the key enzyme in the biosynthesis of polyhydroxyalkanoates (PHA), linear polyesters produced by bacteria as a means of carbon and energy storage [6]. The enzyme catalyses the stereoselective, covalent linkage of (3R)-3-hydroxyacyl-CoA thioesters in a transesterification reaction with concomitant release of coenzyme A. The growing polymer is attached to a conserved active site L-cysteine residue. Three types of PHA synthases have been proposed based on their substrate specificity and enzyme structure. Type I and type III synthases preferentially polymerize short chain hydroxyalkanoate monomers containing 3-5 carbon atoms [1,2]. The difference between these two types is that type I synthases are composed of only a single subunit (PhaC), whereas type III synthases are composed of two different subunits, PhaC and PhaE [3,5]. Type II synthases are also composed of a single subunit (PhaC), but preferentially polymerize monomers containing more than 5 carbon atoms [4].

[Orthologs]
  poly[(R)-3-hydroxyalkanoate] polymerase subunit PhaC (phaC, phbC, K03821)

[History]
  EC 2.3.1.304 created 2021

[References]
  Anderson AJ et al. Biosynthesis and composition of bacterial poly(hydroxyalkanoates). Int J Biol Macromol 12:102-5 (1990) PMID:2078525
  Liebergesell M et al. Purification and characterization of the poly(hydroxyalkanoic acid) synthase from Chromatium vinosum and localization of the enzyme at the surface of poly(hydroxyalkanoic acid) granules. Eur J Biochem 226:71-80 (1994) PMID:7957260
  Muh U et al. PHA synthase from chromatium vinosum: cysteine 149 is involved in covalent catalysis. Biochemistry 38:826-37 (1999) PMID:9888824
  Ren Q et al. Recovery of active medium-chain-length-poly-3-hydroxyalkanoate polymerase from inactive inclusion bodies using ion-exchange resin. Biochem J 349:599-604 (2000) PMID:10880359
  Jia Y et al. Mechanistic studies on class I polyhydroxybutyrate (PHB) synthase from Ralstonia eutropha: class I and III synthases share a similar catalytic mechanism. Biochemistry 40:1011-9 (2001) PMID:11170423
  Zou H et al. Natural and engineered polyhydroxyalkanoate (PHA) synthase: key enzyme in biopolyester production. Appl Microbiol Biotechnol 101:7417-7426 (2017) PMID:28884324
